10 reactions in ModelSEED biochemistry, ordered through shared intermediates.

1. dehydroascorbate reductase (rxn44240): NADPH => NADP + L-Ascorbate
2. ascorbate oxidase (rxn21281): L-Ascorbate + H+ + Acceptor <=> Ascorbate radical + Donor-H2
3. NADH:monodehydroascorbate oxidoreductase (rxn00071): NADH + 3 H+ + 2 Ascorbate radical => NAD + 2 L-Ascorbate. EC 1.6.5.4
4. unnamed reaction (rxn42533): 2 L-Ascorbate + 2 H+ + Acceptor <=> 2 Ascorbate radical + Donor-H2
5. R03186 (rxn02280): 3 H+ + 2 Ascorbate radical => L-Ascorbate + Dehydroascorbate. EC 1.11.1.11
6. glutathione:dehydroascorbate oxidoreductase (rxn00821): 2 GSH + Dehydroascorbate <=> L-Ascorbate + H+ + Oxidized glutathione. EC 1.8.5.1
7. unnamed reaction (rxn45528): L-Ascorbate + H+ => 2 GSH + Dehydroascorbate. EC 1.8.5.1
8. dehydroascorbate reductase (rxn21280): NADPH + Dehydroascorbate <=> NADP + L-Ascorbate
9. L-ascorbate peroxidase (rxn46957): L-Ascorbate + H+ => 2 Ascorbate radical
10. monodehydroascorbate reductase (NADPH) (rxn23859): NADPH + 3 H+ + 2 Ascorbate radical => NADP + 2 L-Ascorbate. EC 1.6.5.-, 1.6.5.4

The MetaCyc pathway above is ascorbate recycling (cytosolic).
Classes: Cofactor, Prosthetic Group, Electron Carrier Degradation; Degradation/Utilization/Assimilation